sult1st5 (ZFIN:ZDB-GENE-050809-2)
GO-CAM causal activity model. Organism: Danio rerio.

Annotated activities:
- sult1st5 acts causally upstream of or within xenobiotic metabolic process [direct assay: PMID 16045754]
- sult1st5 has sulfotransferase activity [direct assay: PMID 16045754]